# Cucurbitacin H
KEGG compound C08799

Properties
- Formula: C30H46O8
- Exact mass: 534.3193
- Mol weight: 534.68

Classification
- Lipids > ST  Sterol lipids > ST01 Sterols > ST0101 Cholesterol and derivatives
- Phytochemical compounds > Terpenoids > Triterpenoids (C30) > Cucurbitanes

Cross-references
- CAS: 751-96-2
- PubChem: 10992
- ChEBI: 3946
- LIPIDMAPS: LMST01010109
- KNApSAcK: C00003688
- J-GLOBAL: J14.033C
